# matrix metalloproteinase-24 (membrane-inserted)
KEGG ortholog K08002
Symbol: MMP24
EC: 3.4.24.-

## Pathways
* Parathyroid hormone synthesis, secretion and action (map04928)

## Functional classification
* KEGG Orthology (KO) > Brite Hierarchies > Protein families: metabolism > Peptidases and inhibitors
* Peptidases and inhibitors > Metallo peptidases > Family M10

## Genes in model organisms
* Homo sapiens (human): MMP24
* Mus musculus (house mouse): Mmp24
* Rattus norvegicus (rat): Mmp24
* Danio rerio (zebrafish): mmp24

## References
* Llano E et al. Identification and characterization of human MT5-MMP, a new membrane-bound activator of progelatinase a overexpressed in brain tumors. Cancer Res 59:2570-6 (1999) PMID:10363975
